# R-R:*-Z:*-*
KEGG reaction class RC02137 (atom-type changes at the reaction centre, the different atoms and the matched atoms)

[Substrate-product pairs]
* Alkylmercury / Alkane

[Reactions]
* Alkylmercury + H+ <=> Alkane + Mercury(2+) (R03529)
